LIN7C
Organism: Homo sapiens
Protein name: Protein lin-7 homolog C

Receptors in cell-cell communication lists:
1. HTR2C (5-hydroxytryptamine receptor 2C): listed by Baccin 2019 (via LIANA), CellTalkDB, Cellinker (via LIANA), EMBRACE (via LIANA), LIANA consensus, LRdb, NicheNet v2, OmniPath ligrecextra, Ramilowski 2015, connectomeDB2020, iTALK; secreted ligand; literature supported; PMID 26198319, 32196115, 12006486, 28298427
2. ABCA1 (Phospholipid-transporting ATPase ABCA1): listed by CellTalkDB, Cellinker (via LIANA), EMBRACE (via LIANA), LIANA consensus, LRdb, NicheNet v2, OmniPath ligrecextra, Ramilowski 2015, iTALK; literature supported; PMID 16192275
3. KCNJ4 (Inward rectifier potassium channel 4): listed by CellTalkDB, LIANA consensus, LRdb, NicheNet v2, OmniPath ligrecextra, Ramilowski 2015, iTALK; putative; PMID 32196115